Curated chemical-gene interactions, Comparative Toxicogenomics Database (part 2 of 2)
Organism: Mus musculus

- the compound inhibits the reaction [4-methyl-2,4-bis(4-hydroxyphenyl)pent-1-ene results in increased phosphorylation of MAPK3 protein] (PMID 33771661)
- the compound inhibits the reaction [Acrylamide results in increased phosphorylation of MAPK3 protein] (PMID 25531190)
- the compound inhibits the reaction [alpha-MSH results in increased phosphorylation of MAPK3 protein] (PMID 29486182)
- the compound inhibits the reaction [Arsenic Trioxide results in increased phosphorylation of MAPK3 protein] (PMID 24157283)
- the compound inhibits the reaction [arsenite results in increased phosphorylation of and results in increased activity of MAPK3 protein] (PMID 14516795)
- the compound inhibits the reaction [Asbestos, Crocidolite results in increased phosphorylation of MAPK3 protein] (PMID 14737115)
- the compound inhibits the reaction [bisphenol A results in increased phosphorylation of MAPK3 protein] (PMID 28446726)
- the compound inhibits the reaction [Bucladesine results in increased phosphorylation of MAPK3 protein] (PMID 22875961)
- the compound inhibits the reaction [Cadmium Chloride results in increased activity of MAPK3 protein] (PMID 18850067)
- the compound inhibits the reaction [Cadmium Chloride results in increased phosphorylation of and results in increased activity of MAPK3 protein] (PMID 18506790)
- the compound inhibits the reaction [Cadmium Chloride results in increased phosphorylation of MAPK3 protein] (PMID 11858940, 26046303)
- the compound inhibits the reaction [Cadmium results in increased phosphorylation of MAPK3 protein] (PMID 28286268)
- the compound inhibits the reaction [[chaetocin co-treated with 1-Methyl-3-isobutylxanthine] results in increased phosphorylation of MAPK3 protein] (PMID 26748310)
- the compound inhibits the reaction [ciglitazone results in increased phosphorylation of MAPK3 protein] (PMID 12083801)
- the compound inhibits the reaction [desnitroimidacloprid results in increased phosphorylation of MAPK3 protein] (PMID 12460746)
- the compound inhibits the reaction [diallyl trisulfide results in increased phosphorylation of MAPK3 protein] (PMID 22137902)
- the compound inhibits the reaction [Excitatory Amino Acid Agonists results in increased phosphorylation of MAPK3 protein] (PMID 26655082)
- the compound inhibits the reaction [Glucose results in increased phosphorylation of and results in increased activity of MAPK3 protein] (PMID 18310510)
- the compound inhibits the reaction [GW 1929 results in increased phosphorylation of MAPK3 protein] (PMID 12083801)
- the compound inhibits the reaction [Hexachlorocyclohexane results in increased phosphorylation of MAPK3 protein] (PMID 12807735)
- the compound inhibits the reaction [Lipopolysaccharides results in increased expression of MAPK3 protein modified form] (PMID 19135555)
- the compound inhibits the reaction [Lipopolysaccharides results in increased phosphorylation of MAPK3 protein] (PMID 19376148, 21048310)
- the compound inhibits the reaction [lipoteichoic acid results in increased phosphorylation of MAPK3 protein] (PMID 19376148)
- the compound inhibits the reaction [Mercuric Chloride analog results in increased phosphorylation of MAPK3 protein] (PMID 29981841)
- the compound inhibits the reaction [Methylmercury Compounds results in increased phosphorylation of MAPK3 protein] (PMID 21549813)
- the compound inhibits the reaction [NFKB1 gene mutant form results in increased expression of MAPK3 protein] (PMID 24457827)
- the compound inhibits the reaction [NFKB1 gene mutant form results in increased expression of MAPK3 protein modified form] (PMID 24457827)
- the compound inhibits the reaction [Norepinephrine results in increased phosphorylation of MAPK3 protein] (PMID 10788502)
- the compound inhibits the reaction [o,p'-DDT results in increased phosphorylation of and results in increased activity of MAPK3 protein] (PMID 18840457)
- the compound inhibits the reaction [[Particulate Matter results in increased susceptibility to [ovalbumin-alum co-treated with Ovalbumin]] which results in increased phosphorylation of MAPK3 protein] (PMID 30481581)
- the compound inhibits the reaction [Peptidoglycan results in increased phosphorylation of MAPK3 protein] (PMID 19376148)
- the compound inhibits the reaction [Phenylephrine results in increased phosphorylation of MAPK3 protein] (PMID 17306214)
- the compound inhibits the reaction [Phytol promotes the reaction [alpha-MSH results in increased phosphorylation of MAPK3 protein]] (PMID 29486182)
- the compound inhibits the reaction [pifithrin results in increased phosphorylation of MAPK3 protein] (PMID 12884365)
- the compound inhibits the reaction [pirinixic acid results in increased phosphorylation of MAPK3 protein] (PMID 18602970)
- the compound inhibits the reaction [PLG protein results in increased phosphorylation of MAPK3 protein] (PMID 17482686)
- the compound inhibits the reaction [Quercetin results in increased phosphorylation of MAPK3 protein] (PMID 15876423)
- the compound inhibits the reaction [Resveratrol results in increased phosphorylation of and results in increased activity of MAPK3 protein] (PMID 11245472)
- the compound inhibits the reaction [Silicon Dioxide results in increased phosphorylation of MAPK3 protein] (PMID 19778233)
- the compound inhibits the reaction [sodium arsenate results in increased activity of MAPK3 protein] (PMID 11796722)
- the compound inhibits the reaction [sodium arsenite results in increased phosphorylation of MAPK3 protein] (PMID 20008137)
- the compound inhibits the reaction [Sodium Fluoride results in increased phosphorylation of MAPK3 protein] (PMID 23578390)
- the compound inhibits the reaction [Tetrachlorodibenzodioxin results in increased phosphorylation of and results in increased activity of MAPK3 protein] (PMID 19782052)
- the compound inhibits the reaction [Tetradecanoylphorbol Acetate results in increased phosphorylation of MAPK3 protein] (PMID 19945525)
- the compound results in decreased phosphorylation of and results in decreased activity of MAPK3 protein (PMID 12758056)
- the compound inhibits the reaction [benzyloxycarbonylleucyl-leucyl-leucine aldehyde inhibits the reaction [[Phytol inhibits the reaction [alpha-MSH results in increased expression of MITF protein]] which results in decreased ubiquitination of MITF protein]] (PMID 29486182)
- the compound inhibits the reaction [chaetocin inhibits the reaction [1-Methyl-3-isobutylxanthine results in increased expression of MITF protein]] (PMID 26748310)
- the compound inhibits the reaction [[Cycloheximide co-treated with 4-(1-phenylethyl)-1,3-benzenediol] results in increased degradation of MITF protein] (PMID 30849679)
- the compound inhibits the reaction [Drugs, Chinese Herbal results in decreased expression of MITF protein] (PMID 21816215)
- the compound inhibits the reaction [Phytol inhibits the reaction [alpha-MSH results in increased expression of MITF protein]] (PMID 29486182)
- the compound promotes the reaction [alpha-MSH results in increased expression of MITF protein] (PMID 29486182)
- the compound inhibits the reaction [Raloxifene Hydrochloride inhibits the reaction [Streptozocin results in decreased secretion of MMP2 protein]] (PMID 23471663)
- the compound inhibits the reaction [Leukotriene B4 results in increased expression of MMP9 protein] (PMID 19837106)
- the compound inhibits the reaction [Leukotriene C4 results in increased expression of MMP9 protein] (PMID 19837106)
- the compound inhibits the reaction [Leukotriene D4 results in increased expression of MMP9 protein] (PMID 19837106)
- the compound inhibits the reaction [Cadmium Chloride results in increased expression of MYC mRNA] (PMID 11353138)
- the compound inhibits the reaction [[Plant Extracts co-treated with Ethanol] results in increased expression of and affects the localization of NFE2L2 protein] (PMID 25449124)
- the compound inhibits the reaction [sodium chromate(VI) results in increased phosphorylation of NFKB1 protein] (PMID 22547200)
- the compound inhibits the reaction [1-bromopropane results in increased expression of NOS2 mRNA] (PMID 18164123)
- the compound inhibits the reaction [arachidonyl-2-chloroethylamide results in increased expression of NOS2 mRNA] (PMID 29033935)
- the compound inhibits the reaction [arachidonyl-2-chloroethylamide results in increased expression of NOS2 protein] (PMID 29033935)
- the compound inhibits the reaction [Carbon Tetrachloride results in increased expression of NOS2 protein] (PMID 26218279)
- the compound inhibits the reaction [Lipopolysaccharides results in increased expression of NOS2 mRNA] (PMID 20712904, 22974838, 23268108)
- the compound inhibits the reaction [Manganese results in increased expression of NOS2 mRNA] (PMID 16417967)
- the compound inhibits the reaction [Manganese results in increased expression of NOS2 protein] (PMID 16417967)
- the compound inhibits the reaction [Methoxychlor results in increased expression of NOS2 mRNA] (PMID 15979571)
- the compound inhibits the reaction [sodium chromate(VI) results in increased expression of NOS2 protein] (PMID 22547200)
- the compound inhibits the reaction [[trimethyltin chloride results in increased abundance of trimethyltin] which results in increased expression of NOS2 mRNA] (PMID 30993381)
- the compound promotes the reaction [Carbamazepine inhibits the reaction [Corticosterone results in increased activity of NR3C1 protein]] (PMID 15249158)
- the compound promotes the reaction [Lithium inhibits the reaction [Corticosterone results in increased activity of NR3C1 protein]] (PMID 15249158)
- the compound promotes the reaction [Valproic Acid inhibits the reaction [Corticosterone results in increased activity of NR3C1 protein]] (PMID 15249158)
- the compound inhibits the reaction [bisphenol A results in increased expression of NR4A1 mRNA] (PMID 12021184)
- the compound inhibits the reaction [OCLN protein results in increased susceptibility to Hydrogen Peroxide] (PMID 16982755)
- the compound inhibits the reaction [[ST8SIA1 protein affects the abundance of Gangliosides] which results in decreased expression of PAWR protein] (PMID 11574545)
- the compound inhibits the reaction [PLA2G2A protein results in increased expression of PTGS2 protein] (PMID 31811862)
- the compound inhibits the reaction [Cadmium results in increased phosphorylation of PLA2G4A protein] (PMID 15212812)
- the compound inhibits the reaction [diallyl trisulfide results in decreased expression of and results in decreased activity of PPARG protein] (PMID 22137902)
- the compound inhibits the reaction [Tetrachlorodibenzodioxin results in decreased expression of PPARG protein] (PMID 12758056, 15050417)
- the compound inhibits the reaction [Cadmium Chloride affects the localization of PRAM1 protein] (PMID 12508112)
- the compound promotes the reaction [Corticosterone results in increased activity of PRKCA protein] (PMID 16581232)
- the compound inhibits the reaction [Tetradecanoylphorbol Acetate results in decreased cleavage of PROCR protein] (PMID 24632454)
- the compound inhibits the reaction [1-bromopropane results in increased expression of PTGS2 protein] (PMID 22353212)
- the compound inhibits the reaction [Carbon Tetrachloride results in increased expression of PTGS2 protein] (PMID 26218279)
- the compound inhibits the reaction [Deferoxamine results in increased expression of PTGS2 protein] (PMID 16527254)
- the compound inhibits the reaction [deoxynivalenol results in increased expression of PTGS2 mRNA] (PMID 12377986)
- the compound inhibits the reaction [deoxynivalenol results in increased expression of PTGS2 protein] (PMID 12377986)
- the compound inhibits the reaction [Endosulfan results in increased expression of PTGS2 protein] (PMID 25199686)
- the compound inhibits the reaction [Lipopolysaccharides results in increased expression of PTGS2 mRNA] (PMID 22974838, 23268108)
- the compound inhibits the reaction [nonylphenol results in increased expression of PTGS2 protein] (PMID 20954072)
- the compound inhibits the reaction [o,p'-DDT results in increased expression of PTGS2 mRNA] (PMID 18840457)
- the compound inhibits the reaction [o,p'-DDT results in increased expression of PTGS2 protein] (PMID 18840457)
- the compound inhibits the reaction [sodium chromate(VI) results in increased expression of PTGS2 protein] (PMID 22547200)
- the compound inhibits the reaction [T-2 Toxin results in increased expression of PTGS2 mRNA] (PMID 36775139)
- the compound inhibits the reaction [Tetrachlorodibenzodioxin results in increased expression of PTGS2 mRNA] (PMID 19782052)
- the compound inhibits the reaction [Troglitazone results in increased expression of PTGS2 mRNA] (PMID 16446079)
- the compound inhibits the reaction [bisphenol A results in increased phosphorylation of and results in increased activity of RB1 protein] (PMID 21813366)
- the compound inhibits the reaction [sodium chromate(VI) results in increased phosphorylation of RELA protein] (PMID 22547200)
- the compound inhibits the reaction [Tetrachlorodibenzodioxin results in increased phosphorylation of SRC protein] (PMID 19782052)
- the compound inhibits the reaction [SB 203580 promotes the reaction [sodium arsenite results in increased expression of STAR mRNA]] (PMID 15713539)
- the compound inhibits the reaction [SB 203580 results in increased expression of STAR mRNA] (PMID 15713539)
- the compound inhibits the reaction [Mercuric Chloride results in increased phosphorylation of STAT3 protein] (PMID 29981841)
- the compound promotes the reaction [sodium arsenite results in increased phosphorylation of STAT3 protein] (PMID 20008137)
- the compound inhibits the reaction [Cadmium Chloride affects the localization of SUMO1 protein] (PMID 12508112)
- the compound inhibits the reaction [Silicon Dioxide results in increased expression of TGFB1 protein] (PMID 19778233)
- the compound inhibits the reaction [HU 211 results in decreased expression of TH mRNA] (PMID 18950629)
- the compound inhibits the reaction [arachidonyl-2-chloroethylamide results in increased expression of TNF mRNA] (PMID 29033935)
- the compound inhibits the reaction [arachidonyl-2-chloroethylamide results in increased expression of TNF protein] (PMID 29033935)
- the compound inhibits the reaction [bisphenol A results in increased expression of TNF mRNA] (PMID 25047101)
- the compound inhibits the reaction [bisphenol A results in increased secretion of TNF protein] (PMID 25047101)
- the compound inhibits the reaction [deoxynivalenol promotes the reaction [Lipopolysaccharides results in increased expression of TNF mRNA]] (PMID 14644621)
- the compound inhibits the reaction [deoxynivalenol promotes the reaction [Lipopolysaccharides results in increased secretion of TNF protein]] (PMID 14644621)
- the compound inhibits the reaction [deoxynivalenol results in increased expression of TNF mRNA] (PMID 14644621)
- the compound inhibits the reaction [deoxynivalenol results in increased secretion of TNF protein] (PMID 14644621)
- the compound inhibits the reaction [lipopolysaccharide, Escherichia coli O111 B4 results in increased secretion of TNF protein] (PMID 17868967)
- the compound inhibits the reaction [Lipopolysaccharides results in increased expression of TNF mRNA] (PMID 20712904, 22974838, 23268108)
- the compound inhibits the reaction [Lipopolysaccharides results in increased expression of TNF protein] (PMID 15795323)
- the compound inhibits the reaction [Lipopolysaccharides results in increased secretion of TNF protein] (PMID 14644621)
- the compound inhibits the reaction [perfluorooctane sulfonic acid results in increased expression of TNF mRNA] (PMID 25677194)
- the compound inhibits the reaction [perfluorooctane sulfonic acid results in increased secretion of TNF protein] (PMID 25677194)
- the compound inhibits the reaction [Silicon Dioxide results in increased expression of TNF protein] (PMID 19778233)
- the compound inhibits the reaction [T-2 Toxin results in increased expression of TNF mRNA] (PMID 36775139)
- the compound inhibits the reaction [TNF protein results in increased expression of VCAM1 protein] (PMID 28483571)
- the compound promotes the reaction [Lipopolysaccharides results in increased expression of TNF mRNA] (PMID 14644621)
- the compound inhibits the reaction [Dinoprostone results in increased secretion of TNFRSF11B protein] (PMID 25234201)
- the compound inhibits the reaction [Dinoprost results in increased expression of and results in increased secretion of TNFRSF11B protein] (PMID 24333336)
- the compound inhibits the reaction [Prostaglandin D2 results in increased secretion of TNFRSF11B protein] (PMID 24813642)
- the compound inhibits the reaction [Phenylephrine results in increased expression of TNFSF11 mRNA] (PMID 17306214)
- the compound inhibits the reaction [pifithrin results in increased expression of and results in increased activity of TRP53 protein] (PMID 12884365)
- the compound inhibits the reaction [4-(1-phenylethyl)-1,3-benzenediol results in decreased activity of TYR protein] (PMID 30849679)
- the compound inhibits the reaction [Drugs, Chinese Herbal results in decreased expression of TYR protein] (PMID 21816215)
- the compound inhibits the reaction [Phytol inhibits the reaction [alpha-MSH results in increased expression of TYR protein]] (PMID 29486182)
- the compound promotes the reaction [alpha-MSH results in increased expression of TYR protein] (PMID 29486182)
- the compound promotes the reaction [Colforsin results in increased expression of TYR protein] (PMID 28849034)
- [Colforsin co-treated with the compound] results in decreased expression of TYR protein (PMID 28849034)
- the compound inhibits the reaction [Drugs, Chinese Herbal results in decreased expression of TYRP1 protein] (PMID 21816215)
- the compound inhibits the reaction [4-phenylbutyric acid inhibits the reaction [4-methyl-2,4-bis(4-hydroxyphenyl)pent-1-ene results in increased expression of XBP1 protein alternative form]] (PMID 33771661)

Effects on cell and tissue processes:
- the compound inhibits the reaction [Silicon Dioxide results in increased AP-1 adaptor complex binding], in RAW 264.7 Cells (PMID 19778233)
- the compound inhibits the reaction [4-methyl-2,4-bis(4-hydroxyphenyl)pent-1-ene results in increased apoptotic process], in Neurons, Cell Line, Tumor (PMID 33771661)
- the compound inhibits the reaction [bisphenol A results in increased apoptotic process], in Hippocampus, Cell Line (PMID 18521933)
- the compound inhibits the reaction [[ST8SIA1 protein affects the abundance of Gangliosides] which results in decreased apoptotic process], in Neurons, Cell Line (PMID 11574545)
- the compound inhibits the reaction [3-cyano-N-(1,3-diphenyl-1H-pyrazol-5-yl)benzamide inhibits the reaction [Glutamic Acid results in increased cell death]], in Embryo, Mammalian, Corpus Striatum, Neurons, Cells, Cultured (PMID 27543109)
- the compound inhibits the reaction [cyclohexyl carbamic acid 3'-carbamoylbiphenyl-3-yl ester inhibits the reaction [Glutamic Acid results in increased cell death]], in Embryo, Mammalian, Corpus Striatum, Neurons, Cells, Cultured (PMID 27543109)
- the compound inhibits the reaction [JZL 184 inhibits the reaction [Glutamic Acid results in increased cell death]], in Embryo, Mammalian, Corpus Striatum, Neurons, Cells, Cultured (PMID 27543109)
- the compound inhibits the reaction [alpha-naphthoflavone results in decreased cell growth], in Hippocampus, Neurons, Cell Line (PMID 30508555)
- the compound inhibits the reaction [4-hydroxy-2-nonenal results in increased cell population proliferation], in Aorta, Myocytes, Smooth Muscle (PMID 16328008)
- the compound inhibits the reaction [Arsenic Trioxide results in decreased cell population proliferation], in Neurons, Cell Line, Tumor (PMID 24157283)
- the compound inhibits the reaction [[bisphenol A co-treated with Fulvestrant] results in decreased cell population proliferation], in Spermatocytes, Cell Line (PMID 28446726)
- the compound inhibits the reaction [ciglitazone results in decreased cell population proliferation], in Mesangial Cells (PMID 12787395)
- the compound inhibits the reaction [deoxynivalenol results in increased cell population proliferation], in Skin (PMID 24937323)
- the compound inhibits the reaction [[diethyl malate co-treated with Tetradecanoylphorbol Acetate co-treated with Methylcholanthrene] results in decreased cell population proliferation], in Embryonic Structures, Cell Line (PMID 24814887)
- the compound inhibits the reaction [HBEGF protein results in increased cell population proliferation], in Cerebral Cortex, Cells, Cultured (PMID 15952178)
- the compound inhibits the reaction [Lansoprazole results in decreased cell population proliferation], in Gastric Mucosa, Cell Line (PMID 14974970)
- the compound inhibits the reaction [Mifepristone results in increased cell population proliferation], in Mammary Glands, Animal, Tumor Cells, Cultured (PMID 20535544)
- the compound promotes the reaction [Chloroquine results in decreased cellular metabolic process], in Skin, Cell Line, Tumor (PMID 31310755)
- the compound inhibits the reaction [[bisphenol A co-treated with Fulvestrant] results in increased cellular response to DNA damage stimulus], in Spermatocytes, Cell Line (PMID 28446726)
- the compound inhibits the reaction [Asbestos, Crocidolite results in increased DNA biosynthetic process], in Lung, Epithelial Cells, Cell Line (PMID 14737115)
- the compound inhibits the reaction [1-methylanthracene results in decreased gap junction channel activity], in Leydig Cells (PMID 30668803)
- the compound inhibits the reaction [9-methylanthracene results in decreased gap junction channel activity], in Leydig Cells (PMID 30668803)
- the compound inhibits the reaction [fluoranthene results in decreased gap junction channel activity], in Leydig Cells (PMID 30668803)
- the compound inhibits the reaction [fluorene results in decreased gap junction channel activity], in Leydig Cells (PMID 30668803)
- the compound inhibits the reaction [Tetradecanoylphorbol Acetate results in decreased gap junction channel activity], in Leydig Cells (PMID 30668803)
- the compound inhibits the reaction [Tetradecanoylphorbol Acetate results in decreased gap junction-mediated intercellular transport], in Sertoli Cells, Cell Line (PMID 35413382)
- the compound inhibits the reaction [triclocarban results in decreased gap junction-mediated intercellular transport], in Sertoli Cells, Cell Line (PMID 35413382)
- the compound inhibits the reaction [kaempferol results in increased MAPK cascade], in Cell Line, Tumor (PMID 23989061)
- the compound results in decreased MAPK cascade, in Mammary Glands, Animal, Tumor Cells, Cultured (PMID 20535544)
- the compound affects melanin biosynthetic process, in Melanocytes, Cell Line, Tumor (PMID 28849034)
- [the compound affects melanin biosynthetic process] which results in increased abundance of Melanins, in Melanocytes, Cell Line, Tumor (PMID 28849034)
- the compound inhibits the reaction [[4-(1-phenylethyl)-1,3-benzenediol affects melanin biosynthetic process] which results in decreased abundance of Melanins], in Melanocytes, Cell Line, Tumor (PMID 30849679)
- the compound inhibits the reaction [chaetocin inhibits the reaction [1-Methyl-3-isobutylxanthine results in increased melanin biosynthetic process]], in Skin, Cell Line, Tumor (PMID 26748310)
- the compound inhibits the reaction [Phytol inhibits the reaction [alpha-MSH results in increased melanin biosynthetic process]], in Melanocytes, Cell Line, Tumor (PMID 29486182)
- the compound promotes the reaction [alpha-MSH results in increased melanin biosynthetic process], in Melanocytes, Cell Line, Tumor (PMID 29486182)
- the compound promotes the reaction [[Colforsin affects melanin biosynthetic process] which results in increased abundance of Melanins], in Melanocytes, Cell Line, Tumor (PMID 28849034)
- the compound results in decreased melanin biosynthetic process, in Skin, Cell Line, Tumor (PMID 27586645)
- dihydromyricetin promotes the reaction [the compound results in decreased melanin biosynthetic process], in Skin, Cell Line, Tumor (PMID 27586645)
- the compound inhibits the reaction [[Chalcone analog results in increased positive regulation of oxidoreductase activity] which results in increased NAD(P)H dehydrogenase (quinone) activity], in Hepatocytes, Cell Line, Tumor (PMID 31299238)
- the compound inhibits the reaction [SOD1 protein inhibits the reaction [beta-N-methylamino-L-alanine results in increased negative regulation of cell population proliferation]], in Motor Neurons, Hybrid Cells (PMID 28085149)
- the compound inhibits the reaction [SOD1 protein modified form inhibits the reaction [beta-N-methylamino-L-alanine results in increased negative regulation of cell population proliferation]], in Motor Neurons, Hybrid Cells (PMID 28085149)
- the compound inhibits the reaction [Tetrachlorodibenzodioxin results in increased negative regulation of cell population proliferation], in Osteoblasts, Cell Line (PMID 28836330)
- the compound results in increased negative regulation of ERK1 and ERK2 cascade, in Arcuate Nucleus of Hypothalamus (PMID 27071101)
- the compound promotes the reaction [Chloroquine results in increased phosphatidylserine exposure on apoptotic cell surface], in Skin, Cell Line, Tumor (PMID 31310755)
- the compound inhibits the reaction [[Adenosine Triphosphate results in increased phospholipid catabolic process] which results in increased abundance of Arachidonic Acid], in Peritoneal Cavity, Macrophages, Cells, Cultured (PMID 23041292)
- the compound inhibits the reaction [Cisplatin results in increased positive regulation of cell death], in Organ of Corti, Epithelial Cells, Cell Line (PMID 26193055)
- the compound inhibits the reaction [arsenite results in increased positive regulation of DNA-binding transcription factor activity], in Epidermis, Epithelial Cells, Cell Line (PMID 11299744)
- the compound inhibits the reaction [titanium dioxide results in increased positive regulation of DNA-binding transcription factor activity], in Epidermal Cells, Cell Line (PMID 34730869)
- the compound inhibits the reaction [Acrylamide results in increased positive regulation of ERK1 and ERK2 cascade], in Macrophages, Cell Line, Tumor (PMID 25531190)
- the compound inhibits the reaction [Particulate Matter promotes the reaction [[ovalbumin-alum co-treated with Ovalbumin] results in increased positive regulation of immunoglobulin production]], in Serum (PMID 30481581)
- the compound inhibits the reaction [[Polysaccharides co-treated with IFNG protein] affects positive regulation of nitric oxide biosynthetic process], in Macrophages, Cell Line (PMID 23831309)
- the compound inhibits the reaction [Chalcone analog results in increased positive regulation of oxidoreductase activity], in Hepatocytes, Cell Line, Tumor (PMID 31299238)
- the compound results in increased positive regulation of retinoic acid receptor signaling pathway, in Embryo, Mammalian, Fibroblasts, Cell Line (PMID 26820057)
- the compound inhibits the reaction [[Polysaccharides co-treated with IFNG protein] affects positive regulation of tumor necrosis factor production], in Macrophages, Cell Line (PMID 23831309)
- the compound inhibits the reaction [4-methyl-2,4-bis(4-hydroxyphenyl)pent-1-ene affects regulation of mitochondrial membrane potential], in Neurons, Cell Line, Tumor, Mitochondria (PMID 33771661)

Compound: 2-(2-amino-3-methoxyphenyl)-4H-1-benzopyran-4-one (MeSH C093973)
